Caption: Artemisinin biosynthesis pathway and competitive metabolic pathway in A. annua. The biosynthesis of artemisinin is derived from the MVA and MEP pathways. FPP is the important intermediate at the branch point of artemisinin biosynthesis, which can not only be converted into amorpha-4,11-diene and artemisinin, but also into other terpenoids through competitive metabolic pathways, such as squalene, β-farnesene, β-caryophyllene, germacrene A, etc. The competitive pathways are marked with red boxes. HMG-CoA, 3-hydroxy-3-methylglutaryl coenzyme A; GA-3P, glyceraldehyde 3-phosphate; DXP, 1-deoxy-D-xylulose 5-phosphate; MEP, 2-C-methyl-D-erythritol-4-phosphate; HMBPP, 4-hydroxy-3-methyl-but-2-enyl diphosphate; IPP, isopentenyl diphosphate; DMAPP, dimethylallyl diphosphate; HMGR, 3-hydroxy-3-methylglutaryl coenzyme A reductase; DXS, 1-deoxy-D-xylulose 5-phosphate synthase; DXR, 1-deoxy-D-xylulose 5-phosphate reductoisomerase; HDR, 4-hydroxy-3-methyl-but-2-enyl diphosphate reductase; IPPI, isopentenyl diphosphate isomerase; FPPS, farnesyl diphosphate synthase; ADS, amorpha-4,11-diene synthase; CYP71AV1, cytochrome P450 monooxygenase; CPR, cytochrome P450 reductase; ALDH1, aldehyde dehydrogenase 1; DBR2, artemisinic aldehyde Δ11(13) reductase; SQS, squalene synthase; BFS, β-farnesene synthase; CPS, β-caryophyllene synthase; GAS, germacrene A synthase; RED1, dihydroartemisinic aldehyde reductase.
Paper: From Plant to Yeast—Advances in Biosynthesis of Artemisinin. Le Zhao, et al. Molecules. 2022 Oct;27(20):6888. PMC9609949, F1
Pathway figure: From Plant to Yeast—Advances in Biosynthesis of Artemisinin
